two-component system, OmpR family, heavy metal sensor histidine kinase CusS
KEGG ortholog K07644
Symbol: cusS, copS, silS
EC: 2.7.13.3

[Pathways]
- Two-component system (map02020)

[Modules]
- Imipenem resistance, repression of porin OprD (M00745)

[Functional classification]
- KEGG Orthology (KO) > Brite Hierarchies > Protein families: metabolism > Protein kinases
- KEGG Orthology (KO) > Brite Hierarchies > Protein families: signaling and cellular processes > Two-component system
- KEGG Orthology (KO) > Brite Hierarchies > Protein families: signaling and cellular processes > Antimicrobial resistance genes
- Enzymes > 2. Transferases > 2.7  Transferring phosphorus-containing groups > 2.7.13  Protein-histidine kinases > 2.7.13.3  histidine kinase
- Protein kinases > Histidine kinases > OmpR family
- Two-component system > OmpR family > CusS-CusR (copper tolerance)
- Antimicrobial resistance genes > Gene sets > beta-Lactam resistance modules > Imipenem resistance, repression of porin OprD

[Genes in model organisms]
- Escherichia coli K-12 MG1655: cusS
- Pseudomonas aeruginosa PAO1: PA1438, PA2524, copS, PA4886

[Cross-references]
- COG: COG0642
- GO: 0000155

[References]
- Outten FW et al. The independent cue and cus systems confer copper tolerance during aerobic and anaerobic growth in Escherichia coli. J Biol Chem 276:30670-7 (2001) doi:10.1074/jbc.M104122200
